Pathway: L-leucine biosynthesis
Organism: Staphylococcus carnosus (strain TM300)

Class: Amino-acid biosynthesis

Sub-pathway: L-leucine from 3-methyl-2-oxobutanoate
Step 1 of 4: 2-isopropylmalate synthase, gene leuA (Sca_1563), UniProt B9DMJ6, EC 2.3.3.13
  3-methyl-2-oxobutanoate + acetyl-CoA + H2O = (2S)-2-isopropylmalate + CoA + H(+) [RHEA:21524]
  Cofactors: Mn(2+)
  Location: Cytoplasm
  Function: Catalyzes the condensation of the acetyl group of acetyl-CoA with 3-methyl-2-oxobutanoate (2-ketoisovalerate) to form 3-carboxy-3-hydroxy-4-methylpentanoate (2-isopropylmalate).
  Evidence for the pathway: by sequence model
Step 2 of 4: 3-isopropylmalate dehydratase large subunit, gene leuC (Sca_1565), UniProt B9DMJ8, EC 4.2.1.33
  (2R,3S)-3-isopropylmalate = (2S)-2-isopropylmalate [RHEA:32287]
  Cofactors: [4Fe-4S] cluster
  Evidence for the pathway: by sequence model
